EC 3.2.1.55: non-reducing end alpha-L-arabinofuranosidase (BRENDA) (part 12 of 17)
Reaction: hydrolysis of terminal non-reducing alpha-L-arabinofuranoside residues in alpha-L-arabinosides

Protein in Cellulosimicrobium aquatile: studied in [Zuo 2020]
Substrates and products in Cellulosimicrobium aquatile: 4-nitrophenyl alpha-L-arabinofuranoside + H2O -> 4-nitrophenol + L-arabinose [Zuo 2020]; ginsenoside Rc + H2O -> ginsenoside Rd + L-arabinofuranose [Zuo 2020]; no substrates: 4-nitrophenyl alpha-L-arabinopyranoside, 4-nitrophenyl beta-D-xylopyranoside, 4-nitrophenyl beta-D-glucoside [Zuo 2020]
Metals and ions in Cellulosimicrobium aquatile: Ca2+ (5 mM, 35% residual activity) [Zuo 2020]; Co2+ (5 mM, 22% residual activity) [Zuo 2020]; Cu2+ (5 mM, 5% residual activity) [Zuo 2020]; EDTA (5 mM, 86% residual activity) [Zuo 2020]; Mg2+ (5 mM, 65% residual activity) [Zuo 2020]; Ni2+ (5 mM, 7% residual activity) [Zuo 2020]; SDS (5 mM, 85% residual activity) [Zuo 2020]
KM in Cellulosimicrobium aquatile: 0.57 mM for ginsenoside Rc (pH 5, 40°C) [Zuo 2020]; 1.1 mM for 4-nitrophenyl alpha-L-arabinofuranoside (pH 5, 40°C) [Zuo 2020]
Specific activity in Cellulosimicrobium aquatile: 15 µmol/min/mg (substrate 4-nitrophenyl alpha-L-arabinofuranoside, pH 5, 40°C) [Zuo 2020]
Subunits in Cellulosimicrobium aquatile: x * 55070, calculated from sequence, x * 60000, SDS-PAGE of recombinant protein [Zuo 2020]
pH optimum in Cellulosimicrobium aquatile: 5 [Zuo 2020]
Temperature optimum in Cellulosimicrobium aquatile: 40 °C [Zuo 2020]
pI in Cellulosimicrobium aquatile: 4.8 (calculated from sequence) [Zuo 2020]
Thermal stability in Cellulosimicrobium aquatile: 60 °C (50 min, complete loss of activity) [Zuo 2020]
Storage in Cellulosimicrobium aquatile: 4°C, 24 h, pH 5.0, more than 80% residual activity [Zuo 2020]
Cloning in Cellulosimicrobium aquatile: expression in Escherichia coli [Zuo 2020]
Purification in Cellulosimicrobium aquatile: recombinant protein, purified by N-terminal His-tag with the Ni2+-affinity column chromatography [Zuo 2020]
Names used in Cellulosimicrobium aquatile: Ara51 [Zuo 2020]

Protein in Streptomyces purpurascens: IFO 3389 [Van der Veen 1991, Kaji 1981, Komae 1982, Kaji 1984, Hespell 1992, Tajana 1992, Schyns 1994, Fernandez-Espinar 1994, Kaneko 1994, Gilead 1995, Debeche 2000]; studied in [Lee 1987, Manin 1994, Schwarz 1995, Le Clinche 1997, Christakopoulos 2000]
Natural substrates and products in Streptomyces purpurascens: beet arabinan + H2O -> L-arabinose + ? [Van der Veen 1991, Kaji 1981, Komae 1982, Kaji 1984, Lee 1987, Hespell 1992, Manin 1994, Gilead 1995, Christakopoulos 2000]
Substrates and products in Streptomyces purpurascens: phenyl alpha-L-arabinofuranoside + H2O => L-arabinose + phenol [Van der Veen 1991, Lee 1987, Hespell 1992, Tajana 1992, Manin 1994, Schyns 1994, Fernandez-Espinar 1994, Kaneko 1994, Gilead 1995, Schwarz 1995, Le Clinche 1997, Debeche 2000, Christakopoulos 2000]; L-arabinan + H2O -> (1,5-alpha-L-arabinose)25 + ? [Kaji 1981, Komae 1982, Lee 1987, Manin 1994, Kaneko 1994, Gilead 1995, Christakopoulos 2000]; p-nitrophenyl-alpha-L-arabinofuranoside + H2O -> p-nitrophenol + L-arabinose [Kaji 1981, Komae 1982, Lee 1987, Hespell 1992, Tajana 1992, Manin 1994, Schyns 1994, Schwarz 1995, Debeche 2000, Christakopoulos 2000]; inactive towards arabinan, arabinoxylan and arabinogalactan [Komae 1982, Manin 1994]; inactive on p-nitrophenyl beta-D-galactopyranoside, phenyl beta-L-arabinopyranosideand p-nitrophenyl glycosides like alpha-D-galactopyranoside, alpha-and beta-D-glucopyranosides, alpha- and beta-D-xylopyranosides, alpha-L-fucopyranoside, alpha-D-mannopyranoside and N-acetyl beta-D-glucosaminide [Komae 1982]; 1,5-alpha-L-arabinobiose + H2O -> L-arabinose [Lee 1987]; 1,5-alpha-L-arabinotriose + 2 H2O -> 3 L-arabinose [Lee 1987]
Inhibitors (-) in Streptomyces purpurascens: Ag+ [Kaji 1981, Komae 1982]; Hg2+ [Kaji 1981, Komae 1982, Kaji 1984, Fernandez-Espinar 1994, Gilead 1995, Schwarz 1995, Le Clinche 1997, Debeche 2000]; L-arabino-gamma-lactone [Komae 1982]
KM in Streptomyces purpurascens: 0.082 mM for p-nitrophenyl-alpha-L-arabinofuranoside [Komae 1982, Lee 1987]; 0.08 mM for p-nitrophenyl-alpha-L-arabinofuranoside [Hespell 1992]
Specific activity in Streptomyces purpurascens: 82.9 µmol/min/mg [Komae 1982]
Subunits in Streptomyces purpurascens: octamer (8 * 62000) [Komae 1982, Lee 1987, Hespell 1992]; octamer [Gilead 1995]
Molecular weight in Streptomyces purpurascens: 62000 Da (8 * 62000) [Komae 1982, Lee 1987, Hespell 1992]; 495000 Da (gel filtration) [Komae 1982]; 495000 Da [Lee 1987, Hespell 1992]
pH optimum in Streptomyces purpurascens: 6.5 [Komae 1982, Lee 1987, Hespell 1992]

Protein in Aspergillus awamori: CMI 142717 [Luonteri 1995]; studied in [Luonteri 1999, Christakopoulos 2000, Ferre 2000, Tsujibo 2002, Zietsman 2011]; IFO4033 [Debeche 2000, De Ioannes 2000, Yanai 2000, Matsuo 2000]
Natural substrates and products in Aspergillus awamori: oat spelt xylan + H2O -> L-arabinose + ? [Luonteri 1995, Debeche 2000, De Ioannes 2000, Tsujibo 2002]; wheat L-arabino-D-xylan + H2O -> L-arabinose + ? [Luonteri 1995, Luonteri 1999, Debeche 2000]
Substrates and products in Aspergillus awamori: phenyl alpha-L-arabinofuranoside + H2O => L-arabinose + phenol [Luonteri 1995, Luonteri 1999, Debeche 2000, De Ioannes 2000, Christakopoulos 2000, Yanai 2000, Ferre 2000, Matsuo 2000, Tsujibo 2002]; phenyl alpha-L-arabinofuranoside + H2O -> L-arabinose + phenol [Zietsman 2011]
Inhibitors (-) in Aspergillus awamori: D-glucose [Zietsman 2011]
IC50 in Aspergillus awamori: 1000 mM for D-glucose (pH 4.5, 55°C) [Zietsman 2011]
Molecular weight in Aspergillus awamori: 32000 Da [Luonteri 1995]; 62000 Da [De Ioannes 2000]; 65000 Da [Christakopoulos 2000]
pH optimum in Aspergillus awamori: 5 [Luonteri 1995, Tsujibo 2002]; 3.5 [Zietsman 2011]
Temperature optimum in Aspergillus awamori: 60 °C [De Ioannes 2000, Christakopoulos 2000, Ferre 2000, Tsujibo 2002]; 55 °C [Zietsman 2011]
pH stability in Aspergillus awamori: 3.5 (the enzyme retains 18% activity after 30 min at pH 3.5) [Zietsman 2011]
Thermal stability in Aspergillus awamori: 60 °C (the stability and activity of the enzyme declines sharply at temperatures above 60°C) [Zietsman 2011]
Cloning in Aspergillus awamori: alpha-L-arabinofuranosidase is expressed in combination with either the beta-glucosidases from Saccharomycopsis fibuligera or from Aspergillus kawachii in Saccharomyces cerevisiae strain VIN13 [Zietsman 2011]
Names used in Aspergillus awamori: arabinoxylan arabinofuranohydrolase [Debeche 2000, Ferre 2000]; ABF [Zietsman 2011]; alpha-L-arabinofuranosidase [Zietsman 2011]

Protein in Bifidobacterium breve: isolated from human intestinal microflora [Shin 2003]
Substrates and products in Bifidobacterium breve: 4-nitrophenyl alpha-L-arabinofuranoside + H2O -> 4-nitrophenol + alpha-L-arabinofuranose [Shin 2003]; 4-nitrophenyl-alpha-L-arabinopyranoside + H2O -> 4-nitrophenol + alpha-L-arabinopyranose (low activity) [Shin 2003]; ginsenoside Rc + H2O -> ? [Shin 2003]; substrate specificity, no activity with ginsenoside Rb2, Ra1, and Ra2, no activity with 4-nitrophenyl-beta-galactopyranoside or 4-nitrophenyl-beta-D-fucopyranoside, no activity with arabinogalactan, overview [Shin 2003]
Activators (+) in Bifidobacterium breve: Ba2+ (slight activation at 1 mM) [Shin 2003]; Co2+ (slight activation at 1 mM) [Shin 2003]
Inhibitors (-) in Bifidobacterium breve: Cu2+ (strong inhibition at 1 mM) [Shin 2003]; Li+ (slight inhibition at 1 mM) [Shin 2003]; no inhibition by PMSF, tosyl-L-lysine chloromethyl ketone, iodoacetic acid, paraoxon, DTT, 2-mercaptoethanol, 2,3-butanediol, NEM, and carbodiimide [Shin 2003]; Ni2+ (slight inhibition at 1 mM) [Shin 2003]; p-chloromercuriphenylsulfonic acid (strong inhibition at 1 mM) [Shin 2003]
KM in Bifidobacterium breve: 0.084 mM for ginsenoside Rc (pH 7.0, 37°C) [Shin 2003]; 0.22 mM for 4-nitrophenyl-alpha-L-arabinofuranoside (pH 7.0, 37°C) [Shin 2003]; 1.01 mM for 4-nitrophenyl-alpha-L-arabinopyranoside (pH 7.0, 37°C) [Shin 2003]
Specific activity in Bifidobacterium breve: 6.46 µmol/min/mg (purified enzyme) [Shin 2003]
Subunits in Bifidobacterium breve: monomer (1 * 60000, SDS-PAGE) [Shin 2003]
Molecular weight in Bifidobacterium breve: 60000 Da (gel filtration) [Shin 2003]
pH optimum in Bifidobacterium breve: 4.5 [Shin 2003]
Temperature optimum in Bifidobacterium breve: 45 °C [Shin 2003]
Purification in Bifidobacterium breve: 59fold to homogeneity by ammonium sulfate precipitation and 4 chromatographic steps [Shin 2003]
Names used in Bifidobacterium breve: alpha-L-arabinofuranosidase [Shin 2003]

Protein in Penicillium chrysogenum 31B: strain 31B, 2 distinct type B enzymes encoded by different genes [Sakamoto 2003]; axs5 (B5MGR2) [Sakamoto 2011]; afq1 (B5MGR0), afs1 (B5MGR1) (afq1 (B5MGR0): constitutive gene afq1; afs1 (B5MGR1): inducible gene afs1) [Sakamoto 2013]; afs1 (B5MGR1) (inducible gene afs1 encoding isozyme AFS1) [Shinozaki 2014]
Substrates and products in Penicillium chrysogenum 31B: 4-nitrophenyl alpha-L-arabinofuranoside + H2O -> 4-nitrophenol + alpha-L-arabinofuranose [Sakamoto 2003, Sakamoto 2011]; 4-nitrophenyl beta-D-xylopyranoside + H2O -> 4-nitrophenol + beta-D-xylopyranose (low activity only of enzyme AFS1, not AFQ1) [Sakamoto 2003]; arabino-oligosaccharides + H2O -> alpha-L-arabinose [Sakamoto 2003]; arabinogalactan + H2O -> alpha-L-arabinose + ? (from soybean) [Sakamoto 2003]; both type B enzymes show broad substrate specificity, synergistic action between AFQ1, AFS1, and exo-arabinanase in degradation of arabinan [Sakamoto 2003]; insoluble wheat arabinoxylan + H2O -> L-arabinose (about 28% activity compared to soluble wheat arabinoxylan, the enzyme is specific for alpha-L-arabinofuranosyl side-chains bound to xylan backbones; product: L-arabinose is detected as the only product) [Sakamoto 2011]; 4-nitrophenyl beta-D-xylopyranoside, alpha-1,5-arabinofuranobiose, sugar beet L-arabinan, and birch wood xylan are resistant to the action of recombinant enzyme even when the enzyme is present in excess [Sakamoto 2011]; no activity with branched sugar beet arabinan [Sakamoto 2011]; soluble wheat arabinoxylan + H2O -> L-arabinose (best substrate, the enzyme is specific for alpha-L-arabinofuranosyl side-chains bound to xylan backbones; product: L-arabinose is detected as the only product) [Sakamoto 2011]; 4-nitrophenyl alpha-L-arabinofuranoside + H2O -> 4-nitrophenol + L-arabinofuranose [Sakamoto 2013, Shinozaki 2014]; debranched arabinan + H2O -> ? [Sakamoto 2013]; substrate specificity, overview. The recombinant enzyme preferentially releases arabinose linked to C-3 of single-substituted xylose or arabinose residues in the two polysaccharides, NMR spectroscopic analysis [Sakamoto 2013]; substrate specificity, overview. The recombinant enzyme degrades arabinofuranosyl side chains that are both singly and doubly linked to the backbones of arabinoxylan and L-arabinan, NMR spectroscopic analysis [Sakamoto 2013]; sugar beet L-arabinan + H2O -> ? [Sakamoto 2013]; wheat arabinoxylan + H2O -> ? [Sakamoto 2013]; alpha-L-Araf-(1->3)-[alpha-L-Araf-(1->5)]-alpha-L-Araf + H2O -> ? (branched, the activity of isozyme rAFS1on feruloylated branched L-arabinofuranotriose is almost the same as its activity on branched substrate) [Shinozaki 2014]; L-arabinan + H2O -> ? (mode of action, overview) [Shinozaki 2014]; no activity with unbranched L-arabinofuranotriose and 1,5-alpha-L-arabinofuranobiose [Shinozaki 2014]

Protein in Parageobacillus caldoxylosilyticus: studied in [Canakci 2007]
Substrates and products in Parageobacillus caldoxylosilyticus: no endoarabinanase activity [Canakci 2007]; p-nitrophenyl-alpha-L-arabinofuranoside + H2O -> p-nitrophenol + L-arabinofuranose [Canakci 2007]; p-nitrophenyl-beta-D-xylopyranoside + H2O -> p-nitrophenol + beta-D-xylopyranose (low activity) [Canakci 2007]
Metals and ions in Parageobacillus caldoxylosilyticus: Co2+ (stimulates) [Canakci 2007]; Mn2+ (stimulates) [Canakci 2007]
Inhibitors (-) in Parageobacillus caldoxylosilyticus: Cu2+ (1 mM, complete inhibition) [Canakci 2007]; Hg2+ (1 mM, complete inhibition) [Canakci 2007]
KM in Parageobacillus caldoxylosilyticus: 0.17 mM for p-nitrophenyl-alpha-L-arabinofuranoside [Canakci 2007]
Localisation in Parageobacillus caldoxylosilyticus: extracellular [Canakci 2007]; intracellular [Canakci 2007]
Subunits in Parageobacillus caldoxylosilyticus: tetramer (4 * 59000, SDS-PAGE) [Canakci 2007]
Molecular weight in Parageobacillus caldoxylosilyticus: 59000 Da (4 * 59000, SDS-PAGE) [Canakci 2007]; 236000 Da (gel filtration) [Canakci 2007]
pH optimum in Parageobacillus caldoxylosilyticus: 6 [Canakci 2007]
Temperature optimum in Parageobacillus caldoxylosilyticus: 75-80 °C [Canakci 2007]
Thermal stability in Parageobacillus caldoxylosilyticus: 60-65 °C (96 h, stable) [Canakci 2007]; 70 °C (48 h, stable) [Canakci 2007]; 75 °C (12 h, stable) [Canakci 2007]; 80 °C (30 min, 10% loss of activity. Complete loss of activity after 80 min) [Canakci 2007]
Cloning in Parageobacillus caldoxylosilyticus: a histidine tag is introduced at the N-terminal end of AbfATK4, and the recombinant protein is expressed in Escherichia coli BL21, under control of isopropyl-beta-D-thiogalactopyranoside-inducible T7 promoter [Canakci 2007]
Names used in Parageobacillus caldoxylosilyticus: AbfATK4 [Canakci 2007]

Protein in Penicillium oxalicum: studied in [Hu 2018]
Substrates and products in Penicillium oxalicum: 4-nitrophenyl alpha-L-arabinofuranoside + H2O -> 4-nitrophenol + alpha-L-arabinofuranose (high activity) [Hu 2018]; 4-nitrophenyl beta-L-glucoside + H2O -> 4-nitrophenol + beta-L-glucose (little activity) [Hu 2018]; 4-nitrophenyl beta-L-xyloside + H2O -> 4-nitrophenol + beta-L-xylose (little activity) [Hu 2018]; the enzyme is specific for cleavage of alpha-1,3-arabinofuranosyl residues, and with the absence of activity towards alpha-1,2-arabinofuranose, alpha-1,5-arabinofuranose, linear alpha-L-1,5-arabinan, xylan, 4-nitrophenyl alpha-L-arabinopyranoside, 4-nitrophenyl alpha-L-galactoside, 4-nitrophenyl beta-L-galactoside and 4-nitrophenyl alpha-L-glucoside [Hu 2018]; sugar beet arabinan + H2O -> ? [Hu 2018]; wheat arabinoxylan + H2O -> ? [Hu 2018]
KM in Penicillium oxalicum: 1.36 mM for 4-nitrophenyl alpha-L-arabinofuranoside (at pH 4.5 and 35°C) [Hu 2018]
kcat in Penicillium oxalicum: 0.27 s-1 for 4-nitrophenyl alpha-L-arabinofuranoside (at pH 4.5 and 35°C) [Hu 2018]
kcat/KM in Penicillium oxalicum: 0.2 mM-1 s-1 for 4-nitrophenyl alpha-L-arabinofuranoside (at pH 4.5 and 35°C) [Hu 2018]
Source tissue in Penicillium oxalicum: mycelium [Hu 2018]
Subunits in Penicillium oxalicum: x * 35900, calculated from amino acid sequence [Hu 2018]
pH optimum in Penicillium oxalicum: 4.5 [Hu 2018]
pH range in Penicillium oxalicum: 4-5.5 (more than 50% activity between pH 4.0 and 5.5) [Hu 2018]
Temperature optimum in Penicillium oxalicum: 35 °C [Hu 2018]
Temperature range in Penicillium oxalicum: 25-40 °C (about 60% activity at 25°C, about 80% activity at 30°C, 100% activity at 35°C, about 25% activity at 40°C) [Hu 2018]
Thermal stability in Penicillium oxalicum: 30-45 °C (the enzyme retains about 70% activity after 100 min at 30-35°C and about 10% activity after 100 min at 40-45°C) [Hu 2018]
Cloning in Penicillium oxalicum: expressed in Pichia pastoris GS115 cells [Hu 2018]
Purification in Penicillium oxalicum: ammonium sulfate precipitation and phenyl Sepharose 6 column chromatography [Hu 2018]
Names used in Penicillium oxalicum: Abf62A [Hu 2018]; alpha-1,3-arabinofuranosidase [Hu 2018]; exo-alpha-L-arabinofuranosidase [Hu 2018]

Protein in Aspergillus vadensis: gene abfB [Culleton 2014]
Substrates and products in Aspergillus vadensis: 4-methylumbelliferyl-alpha-L-arabinopyranoside + H2O -> 4-methylumbelliferol + alpha-L-arabinopyranose (artificial) [Culleton 2014]; 4-nitrophenyl alpha-L-arabinofuranoside + H2O -> 4-nitrophenol + L-arabinofuranose (best substrate) [Culleton 2014]; debranched sugar beet arabinan + H2O -> ? (low activity) [Culleton 2014]; sugar beet arabinan + H2O -> ? (low activity) [Culleton 2014]; wheat flour arabinoxylan + H2O -> ? (low activity) [Culleton 2014]
Function in Aspergillus vadensis: evolution (the enzyme belongs to glycosyl hydrolase family 54, GH54) [Culleton 2014]
Localisation in Aspergillus vadensis: extracellular (the enzyme is secreted) [Culleton 2014]
pH optimum in Aspergillus vadensis: 3.5 (recombinant enzyme) [Culleton 2014]
pH range in Aspergillus vadensis: 1-6 (activity range, recombinant enzyme, overview) [Culleton 2014]
Temperature optimum in Aspergillus vadensis: 60 °C (recombinant enzyme) [Culleton 2014]
Temperature range in Aspergillus vadensis: 25-70 °C (activity range, recombinant enzyme, overview) [Culleton 2014]
pH stability in Aspergillus vadensis: 2-9 (purified recombinant His-tagged enzyme, 40°C, 1 h, completely stable at) [Culleton 2014]
Thermal stability in Aspergillus vadensis: 50 °C (purified recombinant His-tagged enzyme, 15 min, stable up to) [Culleton 2014]; 60 °C (purified recombinant His-tagged enzyme, 15 min, 77% activity remaining) [Culleton 2014]; 70 °C (purified recombinant His-tagged enzyme, 15 min, inactivation) [Culleton 2014]
Cloning in Aspergillus vadensis: gene abfB, DNA and amino acid sequence determination and analysis, recombinant extracellular expression of His-tagged enzyme in Aspergillus vadensis strain CBS 113365 using gpdA promoter from Aspergillus vadensis, method development and evaluation, overview [Culleton 2014]
Purification in Aspergillus vadensis: recombinant His-tagged enzyme 75fold from Aspergillus vadensis strain CBS 113365 culture supernatant [Culleton 2014]
Names used in Aspergillus vadensis: alpha-arabinofuranosidase B [Culleton 2014]; alpha-L-arabinofuranosidase [Culleton 2014]; AvAbfB [Culleton 2014]

Protein in Chaetomium sp.: K7QK60 (gene CsAra) [Yan 2012]
Substrates and products in Chaetomium sp.: 4-nitrophenyl alpha-L-arabinofuranoside + H2O -> 4-nitrophenol + L-arabinofuranose [Yan 2012]; the enzyme shows strict substrate specificity for the alpha-L-arabinofuranosyl linkage [Yan 2012]
KM in Chaetomium sp.: 1.43 mM for 4-nitrophenyl-alpha-L-arabinofuranoside (native enzyme, pH 5.0, 50°C) [Yan 2012]
Specific activity in Chaetomium sp.: 20.6 µmol/min/mg (purified native enzyme, pH 5.0, 50°C) [Yan 2012]
Function in Chaetomium sp.: evolution (the enzyme belongs to glycosyl hydrolase family 43, GH43) [Yan 2012]
Localisation in Chaetomium sp.: extracellular (the enzyme is secreted) [Yan 2012]
Subunits in Chaetomium sp.: monomer (1 * 52900, SDS-PAGE) [Yan 2012]
Molecular weight in Chaetomium sp.: 51600 Da (gel filtration) [Yan 2012]; 52900 Da (1 * 52900, SDS-PAGE) [Yan 2012]
pH optimum in Chaetomium sp.: 5 [Yan 2012]
pH range in Chaetomium sp.: 4-10 (activity range, broad optimal activity ranging with high activity at pH 4.5-7.0, the enzyme activity decreases sharply when the pH increases above pH 8.0 or decreased below pH 4.0, profile overview) [Yan 2012]
Temperature optimum in Chaetomium sp.: 65 °C [Yan 2012]
Temperature range in Chaetomium sp.: 40-85 °C (activity range, profile overview) [Yan 2012]
pH stability in Chaetomium sp.: 4-10 (purified native enzyme, completely stable at) [Yan 2012]
Thermal stability in Chaetomium sp.: 55-70 °C (purified native enzyme, stable up to 55°C for 30 min, half-lives at 55°C, 60°C, 65°C and 70°C are 167.4 min, 104.6 min, 28.1 min and 10.3 min, respectively) [Yan 2012]; 60 °C (purified native enzyme, 1 h, 75% activity remaining) [Yan 2012]
Cloning in Chaetomium sp.: gene CsAra, DNA and amino acid sequence determination and analysis, sequence comparisons [Yan 2012]
Purification in Chaetomium sp.: native extracellular enzyme 1030fold to homogeneity [Yan 2012]
Names used in Chaetomium sp.: alpha-L-Afase [Yan 2012]; alpha-L-arabinofuranosidase [Yan 2012]

Protein in Streptomyces diastaticus: studied in [Tajana 1992, Kaneko 1994, Gilead 1995, Yanai 2000]
Natural substrates and products in Streptomyces diastaticus: oat spelt xylan + H2O -> L-arabinose + ? [Tajana 1992, Gilead 1995]
Substrates and products in Streptomyces diastaticus: 1,5-L-arabinan + H2O => L-arabinose + ? [Tajana 1992]; carboxymethyl-arabinan + H2O -> L-arabinose + ? (debranched substrate from sugar beets) [Tajana 1992]; L-arabinoxylan + H2O => L-arabinose + ? [Tajana 1992, Yanai 2000]; p-nitrophenyl-alpha-L-arabinofuranoside + H2O -> p-nitrophenol + L-arabinose [Tajana 1992, Yanai 2000]; phenyl alpha-L-arabinofuranoside + H2O => L-arabinose + phenol [Tajana 1992, Kaneko 1994, Gilead 1995, Yanai 2000]
Activators (+) in Streptomyces diastaticus: wheat bran (best inducer for enzyme production) [Tajana 1992]
KM in Streptomyces diastaticus: 10 mM for phenyl-alpha-L-arabinofuranoside (isoenzyme C1) [Tajana 1992]; 12.5 mM for phenyl-alpha-L-arabinofuranoside (isoenzyme C2) [Tajana 1992]
Specific activity in Streptomyces diastaticus: 105 µmol/min/mg (isoenzyme C1) [Tajana 1992]; 131.2 µmol/min/mg (isoenzyme C1) [Tajana 1992]
Molecular weight in Streptomyces diastaticus: 38000 Da (isoenzyme C1) [Tajana 1992]; 60000 Da (isoenzyme C2) [Tajana 1992]; 60000 Da [Yanai 2000]
pH optimum in Streptomyces diastaticus: 5-6.5 [Tajana 1992]
pH range in Streptomyces diastaticus: 3.5-7.5 [Tajana 1992]
Temperature range in Streptomyces diastaticus: 25-50 °C [Tajana 1992]
Thermal stability in Streptomyces diastaticus: 50 °C (after 3 h incubation isoenzyme C1 loses 90% of its original activity, C2 loses only 40%) [Tajana 1992]
Purification in Streptomyces diastaticus: 2 isoenzymes, C1and C2 [Tajana 1992]

Protein in Spinacia oleracea: studied in [Hirano 1994]
Natural substrates and products in Spinacia oleracea: sugar beet arabinan + H2O -> L-arabinose + ? (alpha-L-arafase II) [Hirano 1994]
Substrates and products in Spinacia oleracea: p-nitrophenyl-alpha-L-arabinofuranoside + H2O -> p-nitrophenol + L-arabinose [Hirano 1994]; p-nitrophenyl-beta-D-xylopyranoside + H2O -> 4-nitrophenol + beta-D-xylopyranose (alpha-L-arafase I) [Hirano 1994]
Inhibitors (-) in Spinacia oleracea: Ag+ (alpha-L-arafase I) [Hirano 1994]; D-glucono-1,5-lactone (alpha-L-arafase I) [Hirano 1994]; D-xylose (alpha-arafase I) [Hirano 1994]; Hg2+ (alpha-L-arafase I) [Hirano 1994]; SDS (alpha-L-arafase I) [Hirano 1994]
KM in Spinacia oleracea: 1.2 mM for p-nitrophenyl-alpha-L-arabinofuranoside (alpha-L-arafase I) [Hirano 1994]; 2.2 mM for p-nitrophenyl-alpha-L-arabinofuranoside (alpha-L-arafase II) [Hirano 1994]
Specific activity in Spinacia oleracea: 0.61 µmol/min/mg (alpha-L-arafase I) [Hirano 1994]; 2.5 µmol/min/mg (alpha-L-arafase II) [Hirano 1994]
Localisation in Spinacia oleracea: cell membrane [Hirano 1994]
Molecular weight in Spinacia oleracea: 68000 Da (alpha-L-arafase II) [Hirano 1994]; 118000 Da (alpha-L-arafase I) [Hirano 1994]
pH optimum in Spinacia oleracea: 4.8 [Hirano 1994]
Purification in Spinacia oleracea: 2 isoenzymes, alpha-L-arafase I and alpha-L-arafase II [Hirano 1994]
Names used in Spinacia oleracea: alpha-L-arafase I [Hirano 1994]; alpha-L-arafase II [Hirano 1994]

Protein in Paenibacillus curdlanolyticus: studied in [Teeravivattanakit 2016]; A0A0A0R2Z1 [Wongratpanya 2015]
Substrates and products in Paenibacillus curdlanolyticus: 4-nitrophenyl alpha-L-arabinofuranoside + H2O -> 4-nitrophenol + L-arabinofuranose [Teeravivattanakit 2016]; alpha-L-arabinofuranosyl-(1->2)-[alpha-L-arabinofuranosyl-(1->3)]-beta-D-xylopyranose + 2 H2O -> 2 L-arabinofuranose + D-xylopyranose (product: complete hydrolysis) [Teeravivattanakit 2016]; enzyme exhibits endo-xylanase,EC 3.2.1.8, beta-xylosidase, and arabinoxylan arabinofuranohydrolase activities [Teeravivattanakit 2016]; 4-nitrophenyl alpha-L-arabinofuranoside + H2O -> 4-nitrophenol + L-arabinose [Wongratpanya 2015]; enzyme shows exo-beta-xylanase EC 3.2.1.37, endoxylanase EC 3.2.1.8 and alpha-L-arabinofuranosidase EC 3.2.1.55 activities [Wongratpanya 2015]
Specific activity in Paenibacillus curdlanolyticus: 0.1 µmol/min/mg (pH 7.0, 50°C) [Teeravivattanakit 2016]; 0.3 µmol/min/mg (pH 7.0, 50°C) [Wongratpanya 2015]
Subunits in Paenibacillus curdlanolyticus: x * 53400, calculated, x * 56000, SDS-PAGE [Teeravivattanakit 2016]; x * 39000, SDS-PAGE [Wongratpanya 2015]
Molecular weight in Paenibacillus curdlanolyticus: 53400 Da [Teeravivattanakit 2016]; 56000 Da [Teeravivattanakit 2016]; 39000 Da (x * 39000, SDS-PAGE) [Wongratpanya 2015]
pH optimum in Paenibacillus curdlanolyticus: 6 [Wongratpanya 2015]
Temperature optimum in Paenibacillus curdlanolyticus: 50 °C [Wongratpanya 2015]
Cloning in Paenibacillus curdlanolyticus: expression in Escherichia coli [Teeravivattanakit 2016]
Application in Paenibacillus curdlanolyticus: degradation (the combination of Axy43A and Paenibacillus curdlanolyticus B-6 endo-xylanase Xyn10C greatly improves the efficiency of xylose and arabinose production from the highly substituted rye arabinoxylan) [Teeravivattanakit 2016]
Names used in Paenibacillus curdlanolyticus: Axy43A [Teeravivattanakit 2016]; GH43B6 [Wongratpanya 2015]

References:
[Van der Veen 1991] Van der Veen, P.; Flipphi, M.J.A.; Voragen, A.G.J.; Visser, J. Induction, purification and characterisation of arabinases produced by Aspergillus niger (1991), Arch. Microbiol., 157, 23-28.
[Kaji 1981] Kaji, A.; Sato, M.; Tsutsui, Y. An alpha-L-arabinofuranosidase produced by wild-type Streptomyces sp. No. 17-1 (1981), Agric. Biol. Chem., 45, 925-931.
[Komae 1982] Komae, K.; Kaji, A.; Sato, M. An alpha-L-arabinofuranosidase from Streptomyces purpurascens IFO 3389 (1982), Agric. Biol. Chem., 46, 1899-1905.
[Kaji 1984] Kaji, A.; Shimokawa, K. New exo-type arabinase from Erwinia carotovora IAM 1024 (1984), Agric. Biol. Chem., 48, 67-72.
[Lee 1987] Lee, S.F.; Forsberg, C.W. Purification and characterization of an alpha-L-arabinofuranosidase from Clostridium acetobutylicum ATCC 824 (1987), Can. J. Microbiol., 33, 1011-1016.
[Hespell 1992] Hespell, R.B.; O'Bryan, P. Purification and characterization of an alpha-L-arabinofuranosidase from Butyrivibrio fibrisolvens GS113 (1992), Appl. Environ. Microbiol., 58, 1082-1088.
[Tajana 1992] Tajana, E.; Fiechter, A.; Zimmermann, W. Purification and characterization of two alpha-L-arabinofuranosidases from Streptomyces diastaticus (1992), Appl. Environ. Microbiol., 58, 1447-1450.
[Hirano 1994] Hirano, Y.; Tsumuraya, Y.; Hashimoto, Y. Characterization of spinach leaf alpha-L-arabinofuranosidases and beta-galactosidases and their synergistic action on an endogenous arabinogalactan-protein (1994), Physiol. Plant., 92, 286-296.
[Manin 1994] Manin, C.; Shareek, F.; Morosoli, R.; Klueppel, D. Purification and characterization of an alpha-L-arabinofuranosidase from Streptomyces lividans 66 and DNA sequence of the gene (abfA) (1994), Biochem. J., 302, 443-449.
[Schyns 1994] Schyns, P.J.Y.M.J.; de Frankrijker, J.; Zehnder, A.J.B.; Stams, A.J.M. Production, purification and characterization of an alpha-L-arabinofuranosidase from Bacteroides xylanolyticus X5-1 (1994), Appl. Microbiol. Biotechnol., 42, 548-554.
[Fernandez-Espinar 1994] Fernandez-Espinar, M.T.; Pena, J.L.; Pinaga, F.; Valles, S. alpha-L-arabinofuranosidase production by Aspergillus nidulans (1994), FEMS Microbiol. Lett., 115, 107-112.
[Kaneko 1994] Kaneko, S.; Sano, M.; Kusakabe, I. Purification and some properties of alpha-L-arabinofuranosidase from Bacillus subtilis 3-6 (1994), Appl. Environ. Microbiol., 60, 3425-3428.
[Gilead 1995] Gilead, S.; Shoham, Y. Purification and characterization of alpha-L-arabinofuranosidase from Bacillus stearothermophilus T-6 (1995), Appl. Environ. Microbiol., 61, 170-174.
[Schwarz 1995] Schwarz, W.H.; Bronnenmeier, K.; Krause, B.; Lottspeich, F.; Staudenbauer, W.L. Debranching of arabinoxylan: Properties of the thermoactive recombinant alpha-L-arabinofuranosidase from Clostridium stercoarium (ArfB) (1995), Appl. Microbiol. Biotechnol., 43, 856-860.
[Luonteri 1995] Luonteri, E.; Siika-aho, M.; Tenkanen, M.; Viikari, L. Purification and characterization of three alpha-arabinosidases from Aspergillus terreus (1995), J. Biotechnol., 38, 279-291.
[Le Clinche 1997] Le Clinche, F.; Pinaga, F.; Ramon, D.; Valles, S. alpha-L-arabinofuranosidases from Aspergillus terreus with potential application in enology: Induction, purification, and characterization (1997), J. Agric. Food Chem., 45, 2379-2383.
[Luonteri 1999] Luonteri, E.; Kroon, P.A.; Tenkanen, M.; Teleman, A.; Williamson, G. Activity of an Aspergillus terreus alpha-arabinofuranosidase on phenolic-substituted oligosaccharides (1999), J. Biotechnol., 67, 41-48.
[Debeche 2000] Debeche, T.; Cummings, N.; Connerton, I.; Debeire, P.; O'Donohue, M.J. Genetic and biochemical characterization of a highly thermostable alpha-L-arabinofuranosidase from Thermobacillus xylanilyticus (2000), Appl. Environ. Microbiol., 66, 1734-1736.
[De Ioannes 2000] De Ioannes, P.; Peirano, A.; Steiner, J.; Eyzaguirre, J. An alpha-L-arabinofuranosidase from Penicillium purpurogenum: Production, purification and properties (2000), J. Biotechnol., 76, 253-258.
[Christakopoulos 2000] Christakopoulos, P.; Katapodis, P.; Hatzinikolaou, D.G.; Kekos, D.; Macris, B.J. Purification and characterization of an extracellular alpha-L-arabinofuranosidase from Fusarium oxysporum (2000), Appl. Biochem. Biotechnol., 87, 127-133.
[Yanai 2000] Yanai, T.; Sato, M. Purification and characterization of a novel alpha-L-arabinofuranosidase from Pichia capsulata X91 (2000), Biosci. Biotechnol. Biochem., 64, 1181-1188.
[Ferre 2000] Ferre, H.; Borberg, A.; Duus, J.OE.; Thomsen, K.K. A novel type of arabinoxylan arabinofuranohydrolase isolated from germinated barley. Analysis of substrate preference and specificity by nano-probe NMR (2000), Eur. J. Biochem., 267, 6633-6641.
[Matsuo 2000] Matsuo, N.; Kaneko, S.; Kuno, A.; Kobayashi, H.; Kusakabe, I. Purification, characterization and gene cloning of two alpha-L-arabinofuranosidases from Streptomyces chartreusis GS901 (2000), Biochem. J., 346, 9-15.
[Tsujibo 2002] Tsujibo, H.; Takada, C.; Wakamatsu, Y.; Kosaka, M.; Tsuji, A.; Miyamoto, K.; Inamori, Y. Cloning and expression of an alpha-L-arabinofuranosidase gene (stxIV) from Streptomyces thermoviolaceus OPC-520 (2002), Biosci. Biotechnol. Biochem., 66, 434-438.
[Shin 2003] Shin, H.Y.; Park, S.Y.; Sung, J.H.; Kim, D.H. Purification and characterization of alpha-L-arabinopyranosidase and alpha-L-arabinofuranosidase from Bifidobacterium breve K-110, a human intestinal anaerobic bacterium metabolizing ginsenoside Rb2 and Rc (2003), Appl. Environ. Microbiol., 69, 7116-7123.
[Sakamoto 2003] Sakamoto, T.; Kawasaki, H. Purification and properties of two type-B alpha-L-arabinofuranosidases produced by Penicillium chrysogenum (2003), Biochim. Biophys. Acta, 1621, 204-210.
[Canakci 2007] Canakci, S.; Belduz, A.O.; Saha, B.C.; Yasar, A.; Ayaz, F.A.; Yayli, N. Purification and characterization of a highly thermostable alpha-L-arabinofuranosidase from Geobacillus caldoxylolyticus TK4 (2007), Appl. Microbiol. Biotechnol., 75, 813-820.
[Sakamoto 2011] Sakamoto, T.; Ogura, A.; Inui, M.; Tokuda, S.; Hosokawa, S.; Ihara, H.; Kasai, N. Identification of a GH62 alpha-L-arabinofuranosidase specific for arabinoxylan produced by Penicillium chrysogenum (2011), Appl. Microbiol. Biotechnol., 90, 137-146.
[Zietsman 2011] Zietsman, A.J.; de Klerk, D.; van Rensburg, P. Coexpression of alpha-L-arabinofuranosidase and beta-glucosidase in Saccharomyces cerevisiae (2011), FEMS Yeast Res., 11, 88-103.
[Sakamoto 2013] Sakamoto, T.; Inui, M.; Yasui, K.; Hosokawa, S.; Ihara, H. Substrate specificity and gene expression of two Penicillium chrysogenum alpha-L-arabinofuranosidases (AFQ1 and AFS1) belonging to glycoside hydrolase families 51 and 54 (2013), Appl. Microbiol. Biotechnol., 97, 1121-1130.
[Shinozaki 2014] Shinozaki, A.; Kawakami, T.; Hosokawa, S.; Sakamoto, T. A novel GH43 alpha-L-arabinofuranosidase of Penicillium chrysogenum that preferentially degrades single-substituted arabinosyl side chains in arabinan (2014), Enzyme Microb. Technol., 58-59, 80-86.
[Culleton 2014] Culleton, H.; Mckie, V.; De Vries, R. Overexpression, purification and characterisation of homologous alpha-L-arabinofuranosidase and endo-1,4-beta-D-glucanase in Aspergillus vadensis (2014), J. Ind. Microbiol. Biotechnol., 14, 1697-1708.
[Yan 2012] Yan, Q.; Tang, L.; Yang, S.; Zhou, P.; Zhang, S.; Jiang, Z. Purification and characterization of a novel thermostable alpha-L-arabinofuranosidase (alpha-L-AFase) from Chaetomium sp. (2012), Process Biochem., 47, 472-478.
[Teeravivattanakit 2016] Teeravivattanakit, T.; Baramee, S.; Phitsuwan, P.; Waeonukul, R.; Pason, P.; Tachaapaikoon, C.; Sakka, K.; Ratanakhanokchai, K. A Novel trifunctional xylanolytic enzyme Axy43A from Paenibacillus curdlanolyticus B-6 exhibiting endo-xylanase, beta-D-xylosidase, and arabinoxylan arabinofuranohydrolase activities (2016), Appl. Environ. Microbiol., 82, 6942-6951.
[Wongratpanya 2015] Wongratpanya, K.; Imjongjairak, S.; Waeonukul, R.; Sornyotha, S.; Phitsuwan, P.; Pason, P.; Nimchua, T.; Tachaapaikoon, C.; Ratanakhanokchai, K. Multifunctional properties of glycoside hydrolase family 43 from Paenibacillus curdlanolyticus strain B-6 including exo-beta-xylosidase, endo-xylanase, and alpha-L-arabinofuranosidase activities (2015), BioResources, 10, 2492-2505.
[Hu 2018] Hu, Y.; Yan, X.; Zhang, H.; Liu, J.; Luo, F.; Cui, Y.; Wang, W.; Zhou, Y. Cloning and expression of a novel alpha-1,3-arabinofuranosidase from Penicillium oxalicum sp. 68 (2018), AMB Express, 8, 51 .
[Zuo 2020] Zuo, S.S.; Wang, Y.C.; Zhu, L.; Zhao, J.Y.; Li, M.G.; Han, X.L.; Wen, M.L. Cloning and characterization of a ginsenoside-hydrolyzing alpha-L-arabinofuranosidase, CaAraf51, from Cellulosimicrobium aquatile Lyp51 (2020), Curr. Microbiol., 77, 2783-2791.